CCR1 (chemokine (C-C motif) receptor 1)
Signalling relations curated in SPIKE. Organism: Homo sapiens.

- Member of: Rhodopsin-gamma (family)
- Interacts with: CREB3 (Y2H) [PMID 17145710]; PLP2 (Y2H) [PMID 17145710]; ATP6V0A4 (Y2H) [PMID 15474493]